ATP5PO (Homo sapiens): relations recorded in HumanCyc
Pathway Commons derived these pairs by rule from the database's reactions. Any PMIDs belong to those reactions, and may not test the pair.

ATP5PO catalyses a step that follows the step catalysed by AK1 [PMID 12110673]; AK2 [PMID 12110673]; AK3 [PMID 12110673]; AK4 [PMID 12110673]; AK5 [PMID 10215863, 12110673]; AK7 [PMID 12110673]; AK8 [PMID 12110673]; DNM1 [PMID 12110673]; DNM1L [PMID 12110673]; DNM2 [PMID 12110673]; DNM3 [PMID 12110673]; GUK1 [PMID 8663313, 12110673]; LHPP [PMID 12110673]; LSG1 [PMID 12110673]; MTG1 [PMID 12110673]; NADK [PMID 11594753, 12110673]; NAXD [PMID 12110673, 21994945]; NME1 [PMID 9924799, 12110673]; NME2 [PMID 9924799, 12110673]; NME2P1 [PMID 12110673]; NME3 [PMID 12110673]; NME4 [PMID 9098850, 12110673]; NME5 [PMID 12110673]; NME6 [PMID 12110673]; NME7 [PMID 12110673].
ATP5PO catalyses a step that follows the step catalysed by NOCT [PMID 12110673, 31147539]; NTPCR [PMID 12110673, 17291528]; PPA1 [PMID 12110673]; PPA2 [PMID 12110673]; PRUNE1 [PMID 12110673].
ATP5PO catalyses a step that precedes the step catalysed by ADCY1 [PMID 12110673]; ADCY10 [PMID 12110673]; ADCY2 [PMID 12110673]; ADCY3 [PMID 12110673]; ADCY4 [PMID 12110673]; ADCY5 [PMID 12110673]; ADCY6 [PMID 12110673]; ADCY7 [PMID 12110673]; ADCY8 [PMID 12110673]; ADCY9 [PMID 12110673]; CGAS [PMID 12110673, 30007416]; ENTPD1 [PMID 8529670, 8955160, 12110673]; ENTPD3 [PMID 12110673]; ENTPD8 [PMID 12110673]; NADK [PMID 11594753, 12110673]; NME1 [PMID 9924799, 12110673]; NME2 [PMID 9924799, 12110673]; NME2P1 [PMID 12110673]; NME3 [PMID 12110673]; NME4 [PMID 9098850, 12110673]; NME5 [PMID 12110673]; NME6 [PMID 12110673]; NME7 [PMID 12110673]; OAS1 [PMID 3753689, 12110673]; OAS2 [PMID 3350819, 12110673].
ATP5PO catalyses a step that precedes the step catalysed by OAS3 [PMID 3350819, 9880533, 12110673].